# squalene mutase (cyclizing, dammara-20,24-diene-forming)
KEGG reaction R09712

[Equation]
Squalene <=> Dammara-20,24-diene

[Compounds]
  Squalene (C00751, C30H50)
  Dammara-20,24-diene (C19834, C30H50)

[Substrate-product pairs]
  Squalene / Dammara-20,24-diene (RC02621)

[Pathways]
  Sesquiterpenoid and triterpenoid biosynthesis (map00909)

[Enzymes]
  dammaradiene synthase (EC 5.4.99.37)

[Orthologs]
  dammaradiene synthase (DCD, K15810)

[Cross-references]
  RHEA: 31026
